# DVU1419 - Desulfovibrionales

Organism: Desulfovibrionales
Source: RegPrecise 3
Regulator type: Transcription factor
Genomes: Desulfovibrio desulfuricans G20 (2 genes); Desulfovibrio vulgaris Hildenborough (3 genes); Desulfovibrio vulgaris str. Miyazaki F (3 genes); Desulfohalobium retbaense DSM 5692 (3 genes); Desulfomicrobium baculatum DSM 4028 (3 genes); Desulfovibrio salexigens DSM 2638 (5 genes)
Most common sites: TGTGCAAGATATTGCGCA, TGTGCATCACCATGCACA, TGTGCATCTTATTGCACG, TGTGCCATCGTTTGCACA, TGTGCAATTTTGTGCACA, TGTGCAGCAGGGTGCGGA

Regulated gene orthologs, most conserved first:
- hydH (PAS/PAC sensor signal transduction histidine kinase): 2 of 6 genomes (Dde_1684, DVU1418)
- atoC (two component, sigma54 specific, transcriptional regulator, Fis family): 2 of 6 genomes (Dde_1685, DVU1419)

Regulator family: Fis
